Relations of Homo sapiens CBLN1 in Comparative Toxicogenomics Database, through Pathway Commons
Pathway Commons computed the links between genes from records about chemicals. Many just mean that two genes share a chemical or a treatment in the cited papers.

CBLN1 has its expression controlled by NOG [PMID 27188386].
CBLN1 is affected by 17beta-estradiol [PMID 36828454]; 2,2',4,4'-Tetrabromodiphenyl ether [PMID 31326446]; 3,3',5,5'-tetrabromobisphenol A [PMID 31326446]; CGP 52608 [PMID 28238834]; Tetrachlorobisphenol A [PMID 31326446]; aflatoxin B1 [PMID 27153756]; arsenite(3-) [PMID 23974009]; benzo[a]pyrene [PMID 27901495]; bis(2-ethylhexyl) phthalate [PMID 31163220]; bisphenol A [PMID 32028606, 36828454]; bisphenol F [PMID 31601247]; carbamazepine [PMID 25979313]; decabromodiphenyl ether [PMID 31326446]; dorsomorphin [PMID 27188386]; entinostat [PMID 26272509, 27188386]; fulvestrant [PMID 31601247]; sodium arsenite [PMID 28589171]; sunitinib [PMID 31533062]; trichostatin A [PMID 24935251]; triclosan [PMID 30510588]; valproic acid [PMID 21427059, 23179753, 24935251, 25192806, 25979313, 27188386 and 1 more]; zearalenone [PMID 36828454].
CBLN1 is in a complex with RORA.